Curated chemical-gene interactions, Comparative Toxicogenomics Database
Organism: Rattus norvegicus

The compound results in increased expression of mRNA:
- Aadat, Abca1, Abcc1, Abcc4, Abcg3, Abcg5, Abhd14b, Ablim3, Abraxas1, Abtb2, Acaa2, Acad11, Ace, Acss1, Acvr1c, Ada, Adamts12, Adamts7, Adamts9, Adamtsl1, Adamtsl2, Add3, Adgre5, Adgrg1, Adi1, Adora2a, Adora2b, Adra2a, Aebp1, Aen, Ahnak, Aifm2, Ajuba, Ak7, Ak8, Ak9, Akna, Akr1c19, Akt2, Alas2, Aldh16a1, Aldh18a1, Aldh1l2, Aldh2, Alx3, Amotl2, Ankrd66, Antxr2, Anxa1, Anxa2, Anxa5, Ap5s1, Apom, Aqp1, Araf, Arf4, Arf6, Arhgap17, Arhgap24, Arhgap42, Arhgef10, Arl4d, Armc9, Armh1, Arvcf, Arx, Asic4, Asns, Aspg, Aspm, Atf3, Atf5, Atp2a3, Atp6v0a4, Atp6v1c2, Atr, Atxn2l, Aurkb, Avpr1a, Axin2, Baat, Bambi, Baz1a, Bcam, Bcar1, Bckdhb, Bcl2l15, Bcl7c, Bdh1, Bdh2, Bex4, Blm, Blnk, Bmp6, Bmper, Bnc2, Bub1, Bub1b, C15h14orf93, C1qtnf3, C1r, C2, C20h21orf58, C3h11orf96, C7h22orf23, C8h11orf71, C8h11orf97, Cabcoco1, Cabin1, Cachd1, Cacna1s, Cacng4, Cad, Cage1, Calb2, Calml4, Camk2d, Capn3, Capn5, Capsl, Ca14, Casq2, Casr, Catip, Catsperd, Cbr1, Ccar2, Ccdc102a, Dnaaf19, Cfap263, Ccdc125, Drc7, Ccdc138, Ccdc146, Drc12, Ccdc157, Ccdc162, Ccdc17, Ccdc170, Ccdc190, Ccdc24, Ccdc33, Ccdc39, Ccdc40, Drc2, Ccdc78, Ccdc8, Ccdc81, Cfap184, Cchcr1 (PMID 26577399)
- Ccl11, Ccl6, Ccna2, Ccnb1, Ccnb2, Ccnd1, Ccs, Cct6b, Cd300lg, Cd63, Cd68, Cd74, Cdc14a, Cdc20, Cdca3, Cdca7, Cdca7l, Cdh13, Cdh23, Cdh3, Cdh5, Cdhr1, Cdk1, Cdk4, Cdk6, Cdkn1a, Cdkn1c, Cdkn2c, Cdr2, Cenpf, Cenph, Cenpm, Cenpq, Cenpw, Cep128, Cep41, Cep55, Cep72, Cfap100, Cfap119, Cfap126, Cfap141, Cfap144, Cfap157, Cfap206, Cfap210, Cfap221, Cfap251, Cfap276, Cfap43, Cfap44, Cfap45, Cfap46, Cfap47, Cfap52, Cfap53, Cfap57, Cfap61, Cfap65, Cfap70, Cfap73, Cfap77, Cfap95, Cfap96, Chac1, Chad, Chek2, Chodl, Chrnb1, Chtf18, Cibar2, Cidea, Cilk1, Cimap1b, Cimap3, Cimip2c, Ckap2, Cks2, Clca1, Clcnka, Cldn11, Cldn19, Cldn2, Clhc1, Clic1, Cltrn, Clu, Clxn, Clybl, Cmtm3, Cnksr3, Cnn2, Cnnm3, Cnp, Cntrob, Col11a1, Col12a1, Col18a1, Col1a1, Col1a2, Col26a1, Col4a6, Col5a3, Col8a1, Comp, Copz2, Cp, Cpne2, Cpz, Creb5, Crip1, Crip2, Crocc, Crtap, Cryge, Crygf, Cryz, Csrp2, Ctbp2, Ctdsp1, Ctf1, Cth, Ctnnb1, Ctns, Ctsz, Cubn, Cuedc2, Cux1, Cxcl16, Cxcr4, Cybrd1, Cyp2t1, Cyp7b1, Cystm1, Dab2, Dact1, Dap, Daw1, Dcdc2a, Dclk3, Ddb2, Ddr2, Ddx31, Ddx39b, Defb25, Depdc7, Diaph3, Dlec1, Dlgap5, Dlk1 (PMID 26577399)
- Dlx1, Dlx5, Dmkn, Dmrt3, Dmrta2, Dnaaf1, Dnaaf11, Dnaaf3, Dnaaf4, Dnaaf5, Dnah10, Dnah11, Dnah12, Dnah2, Dnah3, Dnah5, Dnah6, Dnai1, Dnai2, Dnai3, Dnai4, Dnai7, Dnajc22, Dnali1, Dnm3, Dnmt1, Dnmt3a, Dock1, Dock6, Dpysl5, Dqx1, Draxin, Drc1, Drc3, Dscc1, Dusp16, Dux4, Dydc2, Dynlrb2, Dyrk3, Ebf1, Ech1, Eci3, Ecm1, Ecrg4, Ect2, Eda2r, Edem2, Edn3, Ednrb, Eef2k, Efcab10, Efcab7, Efhb, Efhc1, Efhc2, Efna5, Efnb1, Efs, Egfr, Eif2d, Eif4ebp1, Elavl1, Elk3, Elmo3, Elovl5, Elovl6, Emcn, Emilin1, Emp1, Emp3, Enkd1, Enkur, Eno4, Enpp3, Epb41l4a, Epha2, Ephb4, Eppk1, Eprs1, Eps8, Eral1, Erbb2, Erbb3, Ergic3, Erich2, Erich3, Esco2, Espl1, Esyt1, Etv6, Eya2, Ezr, F11r, F3, Fam107b, Fam131c, Fam149a, Fam161a, Fam170a, Fam180a, Fam181b, Fam20a, Fam216b, Fam227a, Fam227b, Fam234a, Fam47e, Sack1d, Fat1, Faxdc2, Fbln1, Fbln5, Fbn2, Fbxl13, Fbxl6, Fbxo15, Fbxo16, Fbxo36, Fbxo46, Fcgr3a, Fermt3, Fgfr1, Fgfr2, Fhad1, Fhl1, Fkbp10, Fkbp15, Flna, Flnb, Fmo1, Fmod, Folr1, Foxj1, Foxm1, Foxo1, Foxp2, Fras1, Frmd5, Frmd8, Frmpd2, Ftcd, Ftx, Fxyd1, G3bp1, Gad1, Gbp5, Ghrh, Gins1, Gjc3 (PMID 26577399)
- Glce, Glipr1l1, Gnal, Gpatch2, Gpc3, Gpc6, Gpr143, Gpr4, Gpr88, Gprc5c, Gpsm1, Gpsm3, Gpx1, Grid2, Grk5, Grxcr1, Gsg1l, Gss, Gstm1, Gstt1, Gtf2e1, Gtf2ird1, Gtf3c1, Gtsf2, Gusb, H1f5, H2ac20, H2ac25, H2ac4, H2aj, H2bc12, H2bc21, H2bc8, H3c15, H4c1, H4c14, H4c8, Hap1, Haus8, HBA1, Hba-a1, Hcrt, Hdac7, Heatr5a, Helt, Hist1h2af, hist1h2ail2, Hist1h2an, Hist1h2ao, Hivep1, Hmgb2, Hmgcs2, Hmgn2, Hmgn2-ps3, Hnrnpm, Hpcal1, Hpse, Hspb8, Hspbap1, Hspg2, Htr1f, Htr7, Hydin, Hyi, Iars1, Icam1, Id4, Ifitm3, Ifitm6, Ifitm3-ps2, Ifna4, Igf1r, Igf2, Igf2bp2, Igfbp2, Igfbp5, Igfbpl1, Igsf1, Igsf10, Ikzf4, Il18bp, Il25, Impa2, Ins1, Intu, Drc11, Drc9, Iqck, Irf6, Irgm, Isg20, Itga2b, Itgb5, Itgb6, Jsrp1, Kank1, Kat2a, Katnal2, Kcne2, Kcnj1, Kcnj13, Kcnk16, Kcnn4, Kctd8, Kel, Kiaa2012, Kif11, Kif18a, Kif18b, Kif19, Kif20a, Kif22, Kif23, Kif2c, Kif6, Kif9, Kifc1, Kl, Klc3, Klhdc8b, Klk1c10, Klk4, Kmt2a, Knl1, Knstrn, Kntc1, Krt1, Krt18, Krt7, Krt8, Krt8-ps1, Krtcap3, L2hgdh, Lama2, Lama5, Lamb2, Lcat, Lgals1, Lgals3, Lgals3bp, Lgals5, Lhb, Lig1, Linc00176, Lingo2, Lipe, Lipn, Lmf2, Lmx1a, Lnx2 (PMID 26577399)
- Loxl1, Loxl3, Lpar2, Plppr1, Lrp10, Lrrc1, Lrrc17, Lrrc2, Lrrc23, Lrrc36, Lrrc43, Lrrc46, Lrrc51, Lrrc56, Lrrc71, Lrrc8a, Lrrc9, Lrriq1, Lrrn4, Lsr, Lss, Ltbp1, Ltbr, Lzts1, Mab21l4, Macrod1, Macroh2a2, Mad1l1, Madcam1, Magix, Mak, Mall, Man2b2, Maob, Map3k11, Map3k14, Map3k19, Mapk15, Marcksl1, Matn4, Mboat1, Mc4r, Mcm2, Mcm3, Mcm5, Mcm6, Mcm7, Mcpt1l4, Mdc1, Mdfic, Mdk, Megf10, Mei4, Meig1, Meis1, Meis2, Melk, Mfap2, Mfap4, Mfrp, Mgarp, Mgat5b, Mgmt, Mia, Mindy4, Mki67, Mks1, Mmp14, Mmp2, Mms22l, Mns1, Mob3b, Mon1b, Morn1, Morn2, Morn5, Mov10, Mrap, Mroh7, Mrpl52, Ms4a8, Msn, Msx1, Msx2, Msx3, Mtbp, Mthfd1, Mthfd2, Mtss1, Mtss2, Mtus1, Mvp, Mxra8, Mybl2, Mycn, Myh14, Myl9, Myo1e, Myo1f, Myo5c, Myo7a, Myoc, Myt1, N4bp2, Nacc2, Naga, Ncapd2, Ndc80, Nde1, Ndn, Ndnf, Nedd1, Nek5, Nfatc4, Nfe2l2, Nfia, Nhej1, Nherf4, Nid1, Nin, Nme4, Nme9, Nop2, Notch2, Npepl1, Nr1h5, Nr1i2, Nradd, Nrbp2, Nrm, Nrn1l, Nt5dc2, Ntrk2, Nuak2, Nuf2, Nup93, Nup98, Nusap1, Nxn, Oasl2, Oaz3, Obscn, Odad2, Odad3, Odad4, Odf2l, Ogfod3, Ogn, Olfml2a, Olfml3 (PMID 26577399)
- Olig2, Olr1, Olr59, Oma1, Omp, Or2b4, Or52d13, Osbpl11, Osgep, Otx2, P2rx6, P3h1, Pabpc4, Pabpc4l, Pacrg, Pafah1b3, Pak4, Pak6, Paqr5, Parp14, Parp3, Parp9, Parva, Parvb, Patj, Pax4, Pax6, Pcdh18, Pcdh8, Pcdhgb7, Pcif1, Pclaf, Pcnx3, Pcolce, Pdcd5l1, Pde10a, Pdia5, Pdlim4, Pdlim7, Pdpn, Pear1, Penk, Per3, Pgf, Pgghg, Pgpep1, Phactr2, Phactr4, Phf11, Phkg1, Pierce1, Pierce2, Pih1d2, Pik3c2b, Pimreg, Pipox, Pla2g2c, Pla2g5, Plagl1, Plagl2, Plat, Plcb3, Plcd1, Plcg2, Plekha6, Plin2, Plk1, Plk5, Plod3, Plp2, Plppr3, Plscr3, Plscr5, Pltp, Plxnb2, Pmf1, Pmp2, Pold2, Pou3f2, Pou3f4, Ppic, Ppp1r14b, Ppp1r18, Ppp1r36, Ppp4c, Prc1, Prelp, Prickle3, Prim2, Prkd3, Prr12, Prr18, Prr32, Prrx1, Prss41, Prtn3, Psmb8, Psmb9, Psmc3ip, Psme1, Ptbp1, Ptk7, Ptpn18, Ptpn21, Ptpn5, Ptpn7, Ptpro, Ptprz1, Pttg1, Pvalb, Pvr, Pycr1, Pygl, Qrfprl, Qrich2, Rac2, Racgap1, Rad9a, Radil, Rai14, Rai2, Ramp1, Rarb, Rasd2, Rasgrp2, Rasl12, Rassf9, Rbm38, Rbm4, Rbm4b, Rbms3, Rbpms, Rcc2, Rcn1, Rcn3, Rd3, Rd3l, Rdh16, Reck, Recql4, Reep4, Rest, Rftn1, Rfx2, Rfx3, Rfx5, RGD1309362, RGD1562890, Rgl3, Rgma (PMID 26577399)
- Rgs11, Rgs3, Rgs6, Rgs9, Rhbg, Rhd, Rhoh, Ribc1, Ribc2, Rnase11, Rnaset2, Rnf125, Rnf126, Ropn1l, Rorb, Rph3al, Rpl39l1, Rps6ka2, Rrm2, Rrp1b, Rsph1, Rsph10b, Rsph14, Rsph3, Rsph9, RT1-A, RT1-A1, RT1-A2, RT1-CE12, RT1-CE16, RT1-CE2, RT1-CE4, RT1-CE5, RT1-CE7, RT1-Cl, Rt1-ec2, RT1-S2, RT1-S3, RT1-T24-1, Ruvbl2, S100a11, S100a11l1, S100a3, Samd9l, Saxo4, Scarf2, Scml4, Scn4b, Sdc3, Sec23b, Sec24d, SECTM1, Sema3b, Sema3f, Serping1, Serpinh1, Sesn2, Sf3a2, Sf3b4, Sfrp1, Sgcg, Sgk3, Sh3d19, Sh3rf2, Sh3tc2, Shc1, Shcbp1, Shmt2, Shroom3, Sinhcaf, Six3, Six5, Ska2, Slain2, Slbp, Slc10a7, Slc12a3, Slc12a4, Slc12a7, Slc16a2, Slc16a8, Slc1a4, Slc1a5, Slc22a18, Slc22a4, Slc22a5, Slc22a8, Slc25a39, Slc27a3, Slc27a5, Slc29a1, Slc29a4, Slc2a10, Slc35d3, Slc38a3, Slc38a5, Slc3a2, Slc44a4, Slc4a11, Slc4a2, Slc4a4, Slc5a5, Slc6a9, Slc7a11, Slc7a5, Slco1a5, Slfn9, Smim22, Smo, Smpd4, Sncaip, Sntn, Snx20, Snx7, Sorbs3, Sorcs1, Sox13, Sox18, Sox2, Sox4, Sox9, Sp110, Sp140, Sp9, Spa17, Spaca9, Spag1, Spag6, Spag8, Sparc, Spata17, Spata18, Spata24, Spata46, Spata6, Spats1, Spc25, Spef2, Spen, Spint2, Spmip6, Spsb2, Spta1, Sqor, Srebf1, Sspo, St6gal1, Stab1, Stard5, Stard6 (PMID 26577399)
- Stat3, Steap1, Stpg1, Stxbp4, Styxl1, Sult1d1, Svep1, Syde2, Syne2, Syt2, Syt6, T2, Tac1, Tagln, Tagln2, Tap1, Tapbpl, Tbc1d10c, Tbcel, Tbx18, Tbxa2r, Tbxt, Tcf3, Tcf7l2, Tcn2, Tctn1, Tead1, Tead2, Tead3, Tekt1, Tekt2, Tekt4, Tent5c, Terf2ip, Tex15, Tex19.1, Tex26, Tgfb2, Tgfbi, Tgif1, Tgif2, Tgm2, Thbs2, Thbs4, Thnsl2, Thsd1, Tie1, Timm17b, Timp3, Timp4, Tinagl1, Tjp3, Tk1, Tln1, Tmco4, Tmem100, Tmem107, Tmem123, Tmem144, Tmem209, Tmem216, Tmem231, Tmem47, Tmem72, Tmie, Tmprss15, Tnc, Tnfrsf9, Tnni3, Tnnt1, Tnrc18, Tns2, Tnxa-ps1, Togaram2, Tonsl, Top2a, Tp53, Tpcn2, Tpp1, Ift54, Traf4, Tram2, Trim37, Trim5, Trip10, Trip6, Trpm3, Trpv4, Tsc22d1, Tshz1, Tsku, Tsnaxip1, Tspo, Ttc12, Ttc16, Ttc21a, Ttc28, Ttc29, Ttc34, Ttc36, Ttk, Ttll3, Ttll9, Ttr, Tubb6, Tymp, U2af2, Ube2c, Ube2t, Ube3d, Ube4b, Ubxn11, Uggt1, Ugt1a2, UGT1A6, Uncx, Upp1, Ush1c, Usp11, Usp21, Ust, Utrn, Vangl1, Vars1, Vasp, Vat1l, Veph1, Vezf1, Vim, Vit, Vom2r73, Vwa3a, Vwa3b, Vwa7, Vwf, Wdr27, Wdr38, Wdr49, Wdr6, Wfdc6b, Whrn, Wls, Wnt16, Wscd2, Wwtr1, Xpr1, Xrra1, Ybx3, Zbed3, Chchd2l2 (PMID 26577399)
- Zbtb7c, Zbtb8a, Zcchc12, Zcchc8, Zfhx3, Zfp213, Zfp219, Zfp36l1, Zfp395, Zfp41, Zfp503, Zfp521, Zfp827, Zic4, Zmynd10, Zmynd12, Zyx (PMID 26577399)
- A2m, Abcc3, Abcg3l2, Abcg3l4, Abhd4, Acot1, Acot3, Adam1a, Adap2, Adcy7, Adgrb2, Adgre1, Adgrg5, Adm, Adra2b, Afp, Aif1, Alg13, Alox15, Ampd1, Ang, Angpt4, Ankfy1, Anp32b, Anxa3, Aopep, Ap5z1, Apbb1ip, Apobec1, Aqp4, Arfgap3, Arhgap25, Arhgap31, Arhgap4, Arhgap45, Arhgef6, Arl11, Arrdc4, Arsj, Atad2, Avpr2, B2m, Batf3, Bcl3, Bcl6, Bfsp2, Bhlhe22, Bin2, Birc6, Bst2, Btk, Btnl5, C1qa, C1qb, C3, C3ar1, C4a, C8h3orf18, Card11, Card14, Card9, Cav2, Cbs, Cby3, Ccdc88c, Ccl2, Ccl3, Ccl4, Ccr5, Cd14, Cd22, Cd244, Cd33, Cd37, Cd4, Cd44, Cd48, Cd53, Cd84, Cd8a, Cdcp2, Cdk5rap2, Ceacam4, Cebpd, Cebpg, Cflar, Chadl, Chi3l1, Chia, Chmp4bl1, Ciita, Clcf1, Cldnd2, Clec12a, Clec4a, Clec4a3, Cmtm7, Cngb1, Cnr2, Col14a1, Colq, Cox4i2, Cox6a2, Csf1r, Csf3, Ctrb1, Ctss, Cxcl10, Cxcl17, Cyba, Cyp11b3, Cyp2d1, Cyp2d5, Cyp2j3, Cys1, Dach2, Dapp1, Dbr1, Dclk1, Dct, Ddit3, Ddx60, Defb22, Defb50, Defb51, Dhx36, Dhx58, Dkkl1, Dmd, Dnajc16, Doc2b, Dock8, Dot1l, Drd3, Dydc1, Ece2, Ednra, Egfl6, Egr2, Egr4, Eif1, Eif2b1, Entpd2, Ephx1, Epsti1, Ercc4, Erich4, Esrp1, Etnppl, Eva1b (PMID 27523638)
- F10, F2r, Fam174c, Fam236d, Fas, Fcer1g, Fcgr1a, Fcgr2b, Fcrla, Fcrlb, Fes, Fgd2, Fgf2, Fgfr1-ps1, Fgg, Fgl2, Fgr, Fitm1, Fosl1, Frg2, Frmd4a, Frmd6, Frmpd3, Frs3, Fut4, Fxyd6, Fyb1, Gadd45a, Gadd45b, Gatm, Gbp2, Gbp6, Gcnt1, Gcnt2, Gfap, Gfral, Ggta1, Gigyf2, Gjb2, Glipr1, Glipr2, Glycam1, Gmfg, Gna13, Gna15, Gng12, Gngt2, Golm1, Gpa33, Gpnmb, Gpr132, Gpr152, Gpr18, Gpr183, Gpr25, Gpr84, Gpx3, Gpx6, Grb7, Gsta3, Gsta5, Gtse1, Gucy2d, Gxylt1, H19, Hck, Hcls1, Hcn3, Hcrtr1, Helq, Heph, Hes2, Hey2, Hgh1, Hint3, Hist1h2bo, Hist1h2bq, Hk2, Hmox1, Hsd17b1, Hsp90ab1, Hspb1, Hvcn1, Idnk, Ifi27l2a, Ifi30, Ifi44, Ifih1, Ifitm2-ps2, Igfbp7, Igtp, Ikzf1, Il13ra1, Il1b, Il21r, Il27ra, Il6r, Il7r, Inafm1, Inava, Irf8, Irf9, Irgm2, Irs3, Isg15, Itgal, Itgb2, Itih2, Itih3, Itpr2, Jade2, Jph1, Kcnb1, Kcnj16, Kcnn3, Klhl18, Klhl6, Krt33a, Krt73, Lacc1, Lap3, Laptm5, Lat2, Lck, Lcorl, Lcp1, Lcp2, Ldlrad1, Lhfpl2, Lrch4, Lrrc32, Lsp1, Lst1, Lum, Ly86, Lyl1, Lyn, Lypd2, Lyve1, Mafb, Maff, Map3k8, Marcks, Mefv, Mertk, Mfng, Mfsd1, Mical2, Mill1, Mlc1 (PMID 27523638)
- Mlxipl, Mmgt2, Mmp13, Mob1a, Mocos, Moxd1, Mrgprb4, Mrgprf, Mrgprx3, Mroh6, Msh5, Mt1a, Mt1f, Mt2, Mta2, Mug1, Mx1, Mybl1, Myc, Myo1g, Naa40, Naprt, Ncf1, Ncf4, Nckap1l, Nek6, Nes, Niban3, Nkx2-5, Nkx6-1, Nlrc4, Nlrp3, Nos2, Nphp4, Nrros, Nuak1, Numa1, Nupr1, Oas1a, Oas1i, Oit3, Olr193, Oplah, Or10w3, Or11h4c, Or1f20, Or2av10, Or2t44b, Or2t48, Or2z2, Or3a4, Or4b1, Or4c103, Or4f4b, Or4g16, Or4g17, Or4k35, Or52s6, Or5ac23b, Or5b100, Or5h26, Or5w22, Or8b59, Or8k3, Or8s5, Orai1, Otog, Otulinl, Ovch2, P2rx3, P2ry6, Pabpc1, Pals2, Park7, Pcsk1, Pcsk4, Pdgfc, Pdzrn4, Per2, Pfkfb3, Phgdh, Phka1, Phlda3, Phyhd1, Picalm, Pkib, Pkp2, Pla2g3, Pla2g7, Plac8, Plcb2, Plek, Plin3, Plpp3, Pm20d2, Pnlip, Ppm1j, Ppm1n, Pram1, Prcp, Prkaa1, Pros1, Prpf4b, Prpmp5, Prss23, Prss35, Psg29, Psmb11, Ptafr, Ptgs2, Ptpn6, Ptprc, Ptprcap, Ptprh, Ptx3, Pxylp1, Pycard, Pyy, Rab13, Rab32, Rapgef6, Rarres1, Rasa4, Rasal3, Rassf10, Rassf4, Rchy1, Relb, Ret, Rgs1, Rhbdf2, Ripk2, Ripk3, Rnase13, Rpl23al5, Rpl37al2, Rps27l, Rpsa, Rras2, Rsad2, Rsl1, RT1-Bb, RT1-CE1, RT1-CE10, RT1-CE14, RT1-Da, RT1-Db1, RT1-T18, RT1-T24-4, Rtn4rl1 (PMID 27523638)
- Rtp3, Rtp4, Rubcnl, Runx3, S100a8, S100a9, S1pr3, Sbno2, Scarb2, Scgb3a1, Scn7a, Sct, Sdc4, Sdf2l1, Sema3d, Serpina3c, Sfrp2, Sgk1, Sh3bp2, Shc4, Shmt1, Siglecf, Sipa1, Skap2, Sla, Slc10a6, Slc14a1, Slc15a3, Slc16a11, Slc19a2, Slc2a5, Slc35f4, Slc38a2, Slc39a11, Slc39a6, Slc43a3, Slc7a1, Slc7a3, Slfn2, Slurp1, Sned1, Snx18, Soat1, Sp5, Spata1, Spetex2f, Spetex2g, Spi1, Sprr1b, Spry1, Spry4, Spt1, Sry, Ssc5d, Sspn, St6galnac5, Stard4, Stat1, Sting1, Stk40, Stpg3, Stx2, Syk, Sypl2, Tagap, Tasl, Tbc1d1, Tcirg1, Tfap2a, Tfr2, Tgfbr1, Thbs3, Tifa, Tifab, Timd2, Timp1, Tlcd4, Tlr1, Tlr13, Tlr6, Tmc8, Tmem116, Tmem119, Tmem140, Tmem156, Tmem176a, Tmem176b, Tmem252, Tmem82, Tnfaip8l2, Tnfrsf12a, Tnfrsf1a, Tns3, Tp53inp1, Tpsb2, Tpt1, Trem2, Treml1, Trh, Trim55, Trim58, Trim66, Trio, Trpm2, Trpv2, Tspan4, Ttll13, Txlnb, Tyrobp, Uba7, Ube2l6, Ugt2b37, Unc13d, Unc93b1, Usp18, Usp53, Utp14a, Vav1, Vcam1, Vom1r30, Vom1r98, Vom2r48, Vsir, Vwa5b1, Vwce, Wdfy4, Wfdc10a, Xkr6, Ybx1, Zbtb26, Zbtb39, Zcchc14, Zfp217, Zfp474, Zfp488, Zfp516, Zfp592, Zfp641, Zfp707, Zfp772, Zfyve28, Zic2, Zic3, Zscan10 (PMID 27523638)
- Bcl2, Bcl2l11, Casp12 (PMID 25704630)
- Casp4, Trib3 (PMID 26057786)
- Cntn1, Jag1 (PMID 31168611)

The compound results in decreased expression of mRNA:
- Aadacl2l, Aadacl4fm3, Abca16, Abcb1b, Abcd2, Abhd1, Abracl, Acaa1b, Ackr4, Acot1, Acot9, Acsl3, Acsl4, Acsm3, Acta1, Actb-ps6, Actc1, Actr3b, Adad2, Adamts3, Adamts4, Adarb1, Adcy9, Adcyap1, Adgrg2, Adgrl2, Adhfe1, Ado, Aff2, Afmid, Agap2, Aggf1, Ago4, Agtpbp1, Agtr1b, Ahnak2, Aif1l, Aifm3, Aim2, Ak4, Ak6, Akap5, Akap6, Akr1c2, Akr7a3, Alg13, Alkal2, Alpk3, Amer1, Amh, Ang, Angpt2, Ankrd33b, Ankrd9, Anks1b, Anln, Anlnl1, Ano1, Anxa11, Ap2b1, Apln, Apoc1, Apod, Aqp2, Ar, Arg2, Arhgap12, Arhgap15, Arhgap26, Arhgap36, Arhgef15, Arhgef19, Arhgef25, Arhgef3, Arid3a, Arl15, Arl4c, Arl6ip5, Arpp21, Arrdc3, Art1, Art5, Asap2, Ash1l, Aspa, Asph, Asphd2, Astn2, Atl2, Atm, Atoh1, Atoh8, Atp1b1, Atp2b1, Atp5mc1l2, Atp6v1e1, B3galt1, B3galt2, Bag2, Bag3, Bcan, Bcl6, Bco2, Bend7, Bhlhe22, Bhmt, Bicdl1, Bloc1s4, Bltp3b, Blvra, Bmf, Bricd5, Brinp1, Brinp3, Brwd3, Btaf1, Btbd17, Btf3-ps8, C10h17orf75, C2cd4a, C3h9orf50, C4bpb, C7, C8h3orf18, Cabp1, Cabp7, Cacna1b, Cacna1e, Cacna1h, Cacna2d1, Cacnb4, Cadm1, Cadps2, Calcb, Calm1, Calm2, Camk1d, Camk1g, Camk2a, Camk2n1, Camkk1, Camkk2, Camta2, Capn6, Capza2, Ca11, Ca7, Carns1, Cavin2, Cbln4 (PMID 26577399)
- Cbr3, Cbr4, Ccdc13, Ccdc136, Ccdc149, Ccdc25, Ccdc27, Ccdc71l, Cck, Cckbr, Ccl22, Ccl27, Ccn4, Ccne1, Ccni, Ccnj, Ccno, Ccsap, Cd164l2, Cd244, Cd82, Cd8b, Cd9, Cdc42se1, Cdh10, Cdh24, Cdh9, Cdkl2, Cdo1, Ceacam4, Ceacam19, Cebpb, Cers2, Cfap90, Cflar, Cftr, Chaf1b, Chd5, Chgb, Chl1, Chm, Chn1, Chn2, Chordc1, Chrd, Chrm1, Chrm3, Chrm4, Chrna1, Chrna4, Chst14, Chst8, Clcf1, Clcn2, Cldn14, Cldn18, Clgn, Clint1, Clmp, Clstn2, Clvs1, Cnih2, Cnksr2, Cnnm1, Cnp, Cnr1, Cntn4, Cntnap5a, Cntrl, Col11a2, Col24a1, Col27a1, Col6a5, Col9a1, Col9a2, Col9a3, Cort, Cox4i2, Cox6c-ps1, Cox7c, Cplx2, Cpne4, Cpne6, Cpne7, Crbn, Crh, Crim1, Crk, Crlf1, Crxos1, Crym, Csad, Csmd3, Csrnp1, Cst6, Ctcfl1, Ctnnal1, Cts7l2, Ctsk, Cttnbp2, Ctxn2, Cx3cr1, Cxadrl1, Cxcr1, Cyb561d1, Cycs, Cyp27a1, Cyp2j10, Cyp2s1, Cyp4a2, Cyp4a8, Cys1, Dab1, Dagla, Dapp1, Dbr1, Dcc, Dck, Dcun1d1, Dcun1d4, Ddit4l, Ddr1, Defb20, Defb43, Dennd1c, Dgkh, Dgki, Dgkz, Dhx16, Diras1, Diras3, Dkk3, Dlgap2, Dmbx1, Dmxl2, Dnajb13, Dnajc16, Dnajc28, Doc2b, Dock10, Dock4, Dock5, Dok6, Drd5, Drgx, Dtnbp1, Dtx4, Duox2, Dusp1, Dusp15 (PMID 26577399)
- Dusp4, Dusp6, Dusp9, Dyrk2, Eaf2, Eapp, Efr3a, Eif5a2, Elavl2, Elmo2, Elmod1, Eloc, Elovl1, Eml1, Emx1, Emx2, Endod1, Enpp2, Enpp4, Entpd3, Epb41l1, Epb41l3, Epha4, Epha5, Epha6, Epha8, Ephb2, Eppin, Ergic2, Erich5, Ermn, Esyt3, Etnppl, Etv1, Etv3, Eva1a, Evc2, Evi2a, Exoc3l4, Ext1, Ezh2, F12, Fa2h, Faah, Fam107a, Fam184b, Fam220a, Fam90a1a, Fat4, Fbxo10, Fezf2, Fgf14, Fgf18, Fgf2, Fibcd1, Fkbp5, Fn3k, Fnbp1, Foxg1, Foxo6, Frs2, Fry, Frzb, Fxyd3, Fzd8, Fzd9, Gabra1, Gabra2, Gabra4, Gabrb3, Gal3st3, Galnt18, Galnt6, Galnt9, Galntl6, Gamt, Gapdhl9, Gapdh-ps1, Gckr, Gdap1, Ghr, Gja8, Gjb1, Gjc2, Gjd2, Gldn, Glra1, Gls, Gls2, Gltp, Glul, Glycam1, Gna14, Gnat1, Gng2, Gpc2, Gpd1, Gpld1, Gpm6a, Gpr151, Gpr152, Gpr155, Gpr161, Gpr62, Gpr68, Gpt2, Grb14, Grem1, Grhl3, Gria1, Gria2, Gria3, Grik4, Grin2a, Grin2c, Grin2d, Grin3b, Grm1, Grm6, Grm7, Gsdmdl1, Gsn, Gstm5, Gstm6, Gstt3, Guca2a, Gucy1a2, H19, Hapln2, Hapln4, Haus6, Hbe2, Hcn1, Hcn3, Hdx, Hebp2, Heca, Heyl, Hira, Hlcs, Hmmr, Homer1, Homer3, Hpca, Hpcal4, Hpn, Hs6st3, Hsd11b1, Hsd17b13, HSD3B, Hsp90aa1 (PMID 26577399)
- Hsp90ab1, Hspb7, Hspd1l2, Htr1a, Htr1b, Htr5b, Htra1, Hycc2, Icam5, Idnk, Ifi27, Ifi27l2a, Ift20, Igdcc3, Igdcc4, Igfbp6, Il1rap, Impact, Impdh1, Ina, Inhbb, Inpp4b, Iqgap2, Iqsec3, Irf9, Itga10, Itgb8, Itgbl1, Itpka, Itpr1, Jam3, Kalrn, Kcna2, Kcna4, Kcnab1, Kcnab2, Kcnc1, Kcnd2, Kcng1, Kcng2, Kcnh7, Kcnip4, Kcnj3, Kcnj5, Kcnj6, Kcnma1, Kcnq3, Kcns3, Kcnt2, Kcnv2, Kcp, Kctd11, Kctd12, Kctd16, Kctd17, Kctd4, Kdm7a, Khdrbs3, Kiaa1671, Kiaa1755, Kif13b, Kif17, Kif26a, Kifc2, Kirrel2, Klc2, Klf5, Klhl14, Klhl2, Klhl35, Klk6, Klk8, Klrc2, Kpna1, Kras, Krt25, Krt27, Krt4, Krtap1-1, Krtap11-1, Ksr1, Lbh, Ldb3, Letm2, Lgi1, Lhx6, Lilrb3, Limd2, Lmnb1, Lmntd1, Lmo1, Lmtk2, Lnpep, Lnpk, Lpar1, Lpl, Lrrc10b, Lrrc32, Lrrc4, Lrrc4c, Lrrc7, Lrrtm4, Lsm11, Ltbp2, Ly6e, Ly6h, Lynx1, Lypd6b, Lyzl4, Mag, Mal, Mamstr, Man2a1, Map2, Mapk8, Mapk8ip3, Marchf1, Masp1, Matn2, Mboat7, Mbp, Mcc, Mcpt8, Mdfi, Mef2a, Meox1, Meox2, Mepe, Mfsd1, MFSD4B1, Mgst3, Mical1, Mical3, Micall1, Mier3, Mkx, Mmel1, Mmgt1, Mmp17, Mmp9, Mob4, Mobp, Mog, Mpp4, Mpped1, Mpped2, Mrgprb2, Mrgprd, Mrgprf, Mrpl40 (PMID 26577399)
- Mrps21, Mt4, Mtrfr, Myh10, Myh2, Myh7, Mylip, Myo1d, Naa38, Nalf2, Napb, Napepld, Nat8l, Nav3, Ncald, Ncam2, Ncaph, Nck2, Ncoa2, Ndrg3, Ndst3, Ndufc2, Nectin4, Nefh, Nefl, Nefm, Neto1, Neurl1, Neurod2, Nexmif, Nfib, Nfix, Ngdn, Ngef, Nherf1, Nhlrc4, Niban3, Ninj2, Nkd1, Nkpd1, Nkr-p1c, Nkx6-2, Nlgn1, Nlk, Nme7, Nmrk1, Nnmt, Nod1, Nos1ap, Noxo1, Npb, Nppa, Npr1, Nptn, Nptx1, Nptxr, Nr3c1, Nr3c2, Nr4a1, Nr4a2, Nr4a3, Nrcam, Nrgn, Nrip1, Nrip3, Nrsn1, Nrsn2, Nrxn1, Nsmce2, Nsun7, Nt5dc3, Nt5e, Ntrk1, Ntrk3, Nts, Nudcd1, Numa1, Nxnl2, Nxpe3, Nxph3, Ocm, Olig1, Olig2, Olr1400, Olr1454, Onecut1, Opalin, Or10g9b, Or12j4, Or13n4b, Or1x2d, Or2av10, Or2b11, Or2y11, Or2y1i, Or3a4, Or4b1, Or4c122, Or51i2, Or52n1b, Or5aq1d, Or6al2, Or6z5, Or7g21, Or8c11, Or8h7, Or8s5, Or8w1b, Or9s14, Osgin2, Otos, Otub2, Otud7b, Otx1, Ovch2, Papolb, Papss2, Parm1, Pbp2, Pcdh12, Pcdh20, Pcmt1, Pcp2, Pcsk1, Pdcl2, Pde1a, Pdzd4, Pex26, Pex5l, Pfdn6, Pfn3, Pgm2l1, Pgr, Phldb1, Phyhip, Pin4, Pinx1, Pkp1, Pkp2, Pla1a, Plaat1, Plaur, Plcb1, Plekhb1, Plekhf2, Plekhg3, Plekhg5, Plekho2, Plk2, Plk4 (PMID 26577399)
- Pln, Plp1, Plpp2, Plpp6, Plppr4, Plxdc1, Plxna1, Plxna4, Plxnb3, Plxnc1, Pnma3, Polm, Popdc3, Pou2f2, Pou3f1, Ppfibp2, Ppm1e, Ppp1r14a, Ppp1r14c, Ppp2r5c, Ppp3ca, Ppp3r1, Pramef12, Prb1, Prdm8, Prickle2, Prkaa1, Prkca, Prkce, Prkcg, Prokr2, Prph, Prph2, Prr5l, Prr7, Prss12, Prss39, Prss55, Prtg, Prxl2c, Psd, Psmb11, Ptgir, Ptgs2, Pth2, Ptk2b, Ptpdc1, Ptpn1, Ptpre, Ptprg, Ptprj, Ptprr, Ptpru, Ptx3, Pwwp2a, R3hdm1, Rab15, Rab27b, Rab3gap2, Rab6a, Rab6b, Rabif, Rala, Ralyl, Ranbp6, Rap1gds1, Rapgef2, Rasal1, Rasgef1a, Rasgrp1, Rassf4, Rb1cc1, Rbfox1, Rbm19, Rbm24, Rbm34, Rchy1, Rell1, Rffl, Rgcc, RGD1559747, Rgl1, Rgr, Rhoa, RIBIN, Rin1, Rlbp1, Rnase4, Rnf2, Rnf39, Robo2, Robo3, Rom1, Ropn1, Rpe65, Rpl19, Rpl23al4, Rpl36al-ps5, Rpl36l1, Rpp25, Rprml, Rps11-ps1, Rps27a-ps6, Rspo3, RT1-Db1, RT1-M1-2, RT1-M1-5, RT1-N1, RT1-N3, RT1-T24-4, Rundc1, Rxra, Ryr1, Ryr2, Ryr3, S1pr5, Sacs, Sall3, Samd5, Samd9, Sat1, Satb2, Sbf2, Scai, Scara3, Scd, Schip1, Scn1a, Scn3b, Scn8a, Scrg1, Scube1, Selenov, Sema3c, Senp2, Septin3, Septin6, Serinc2, Serp2, Serpina4, Serpinb7, Serpini1, Sertm1, Sgip1, Sgk2, Shf, Shisa7, Sipa1l3, Skil, Slc12a1 (PMID 26577399)
- Slc12a6, Slc12a8, Slc13a3, Slc16a14, Slc17a7, Slc19a2, Slc1a2, Slc24a2, Slc25a1, Slc25a18, Slc25a33, Slc26a4, Slc27a2, Slc2a9, Slc30a3, Slc34a1, Slc38a6, Slc41a1, Slc44a1, Slc45a3, Slc49a3, Slc4a8, Slc5a11, Slc6a15, Slc7a10, Slc7a12, Slc7a3, Slc8a1, Slc8a2, Slc9a2, Slc9a4, Slc9b2, Slco5a1, Slf1, Slit1, Slit2, Slitrk2, Slitrk3, Slitrk4, Slitrk5, Smim13, Smim17, Smpd2, Smpdl3b, Snhg11, Snn, Snrnp48, Sntg1, Snw1, Snx10, Socs7, Sorcs3, Sox10, Sox11, Sox17, Spatc1l, Spdef, Speg, Spetex2d, Spetex2f, Spindoc, Spn, Spp1, Spsb1, Sptbn2, Srpk3, Srsf12, Sry, Sstr3, Sstr4, Ssx2ip, St6gal2, St8sia1, Stambpl1, Stim2, Strc, Stx19, Sun3, Supt16h, Susd6, Sv2b, Syndig1, Syne1, Syne4, Syngr2, Synj2, Syt1, Syt12, Syt17, Tafa1, Tbc1d1, Tbc1d4, Tbca, Tbkbp1, Tbl1x, Tbx3, Tceal5, Tcf4, TDPOZ1, Tdrd12, Tent5a, Tesc, Tf, Tgap1, Tgfa, Thpol1, Thrsp, Thsd7b, Tiam1, Tle6, Tlk1, Tmem151b, Tmem169, Tmem174, Tmem200a, Tmem243, Tmem255a, Tmem278, Tmem43, Tmem54, Tmem63a, Tmem74, Tmem91, Tmigd1, Tmprss6, Tmtc4, Tnfrsf1b, Tnfrsf25, Tnnc2, Tnni2, Tpd52l1, Tppp3, Traf3, Trhde, Trim2, Trim23, Trim31, Trim55, Triqk, Trpc5, Trpc6, Tshr, Tspan13, Tspan15, Tspan2, Tstd3, Ttc33, Ttc9, Ttpal, Ttyh2 (PMID 26577399)
- Tuba3a, Tuba8, Tusc2, Txn1, Uap1, Uba52l1, Ubac2, Ubap1l, Ube2k, Ube2v2, Ubr3, Ucma, Ucp2, Ugt1a9, Ugt8, Unc13a, Unc13c, Unc80, Usp12, Usp31, Usp45, Usp46, Vamp1, Vip, Vipr2, Vom1r28, Vom1r57, Vom1r78, Vom2r13, Vom2r15, Vom2r18, Vom2r45, Vom2r55, Vopp1, Vps13d, Vsig8, Vstm2a, Washc4, Wbp2, Wdfy3, Wdfy4, Wdr17, Wdr43, Wdr44, Wfs1, Whamm, Wnt10a, Wnt10b, Wnt2, Wnt3a, Wnt7b, Xpnpep3, Xylt1, Ythdf2, Zbtb16, Zbtb18, Zbtb20, Zdhhc2, Zdhhc23, Zeb2, Zfhx4, Zfp189, Zfp2, Zfp251, Zfp260, Zfp458, Zfp474, Zfp534l2, Zfp551, Zfp804a, Zfp874b, Zfp90, Zfp955a, Zfp958, Zfp772, Zfyve28, Zmat4, Znhit3, Znrf4, Zrsr2 (PMID 26577399)
- Abcc4, Abhd5, Abl1, Acads, Ache, Acot5, Acsm5, Actrt2, Adam10, Adamts9, Adarb2, Adgrg6, Adgrl3, Adpgk, Adrb3, Adtrp, Aebp2, Agmo, Agpat4, Agt, Akr1c12, Akr1c13, Akr1c19, Alb, Ank3, Ankrd34c, Anxa8, Aoc3, Arap2, Arhgef10, Arrdc2, Ascc2, Atp6v0a4, Atp6v1e2, B3galt5, B3gnt3, Bche, Best1, Birc7, Bmal2, Bpifa5, Bspry, Btg4, Btla, C11h21orf91, C1qtnf5, C5h1orf210, C9h6orf132, Cabcoco1, Cacna1g, Calr4, Camk2b, Camsap2, Ca14, Ca6, Carhsp1, Casr, Casz1, Ccdc162, Ccdc68, Ccne2, Ccnjl, Ccp110, Ccser1, Cd24, Cd70, Cdc42ep1, Cdc42ep2, Cdh16, Cdh19, Cdhr2, Cdk11b, Ceacam16, Ceacam6, Chdh, Chrdl1, Chrnb4, Cldn11, Cldn23, Cldn34d, Cmya5, Cpa3, Cpm, Creb3l3, Creb5, Cryaa, Cryab, Cryba4, Crybb1, Crygf, Crygn, Csrp1, Ctnna3, Ctps1, Ctps1-ps2, Cyb561a3, Cyb5r2, Cybrd1, Cyc1-ps1, Cyp3a9, Cyp4b1, Cyp51, Cyyr1, Dapk2, Dcst1, Dctn3, Ddah1, Ddc, Ddx56, Defa24, Depdc7, Dhcr7, Dio3, Dipk1c, Dixdc1, Dleu7, Dlx2, Dmkn, Dnah5, Dnai1, Dolpp1, Doxl2, Dpy19l1, Dusp3, Efhd1, Efna1, Elovl7, Endou, Enpp1, Eps15, Erbb3, Esr2, Fah, Fam107b, Fam124b, Fam163a, Sack1d, Fbxo32, Fcrl5, Fgf20, Flnc, Flt4, Foxn3, Fpr1, Fras1, Frmd4b, Fxyd2, Fzd10, Gabrg1, Gal (PMID 27523638)
- Gal3st1, Gck, Gdf11, Gdf2, Gimap8, Gja10, Gjc3, Gli1, Gna12, Gng8, Gpatch4, Gpr157, Gpr171, Gpr37, Gpt, Grxcr2, Gsr, Gstp3, Gsx2, Gzmn, Hcn4, Hes1, Hgd, Hhip, Hmgcs1, Hmgcs2, Hnf1b, Hopx, Hormad2, Hoxc6, Hoxd3, Hpd, Hpdl, Hr, Hrc, Hs3st1, Hsd17b7, Htr3a, Htr3b, Igsf9b, Insc, Insig1, Iqcc, Itga8, Itih6, Jade3, Kat2b, Kcna7, Kcne5, Kcnk5, Kif12, Kitlg, Klhl30, Klk1c3, Ldlrap1, Lgi3, Liph, Lkaaear1, Lmod1, Lpcat2b, Lrp1b, Lrp2, Lrp4, Lrrc1, Lrrc26, Lta, Ly6l, Lzts2, Mall, Mamdc4, Map2k7, Mdga1, Metrn, Mfap3l, Mfsd2a, Slc60a2b, Mgat5b, Mip, Mixl1, Mmp1, Mogat2, Mospd2, Msl3l2, Msmo1, Mtus1, Mybphl, Mycs, Myh13, Myh3, Myrf, Nadsyn1, Nat8f3, Nat8f5, Ncapg, Ndrg1, Ndufb11b, Nek7, Nemp2, Neurog3, Nfic, Ngb, Niban2, Nkx2-8, Nmnat1, Npc1, Npvf, Npy4r, Nqo1, Nradd, Nrap, Nrarp, Nwd2, Oas1e, Oaz3, Odr4, Olr1198, Olr1523, Or10p22, Or13c7b, Or14j5e, Or1f20e, Or1j16, Or2n1l, Or2y12, Or2y13, Or4k77, Or4x11, Or51a39, Or51e1, Or52p1, Or52p2, Or56b2b, Or5a3, Or5p50, Or5p76b, Or5w11, Or6c202f, Or6c69b, Or7a37, Or8b8, Or9i16, Or9m1b, Or9s23, Or9s27, Osbp, Osm, Otud6a, Pak6, Paqr6, Pax4 (PMID 27523638)
- Pbld1, Pcdh11x, Pcgf6l1, Pdcd6ip, Pde1c, Pex11g, Pgam2, Phactr4, Pik3ca, Pik3r3, Pikfyve, Pip4k2a, Pkp4, Plekhf1, Plekhg1, Plekhh1, Pllp, Plscr5, Pml, Pnoc, Pou1f1, Ppl, Ppp1r1b, Ppp2r2c, Ppp4r3a, Prima1, Prr18, Prb3, Prrg1, Prss2, Psd2, Ptgdr2, Ptgds, Ptpn11, Ptpn12, Qki, Rab11fip1, Rab11fip2, Rabgap1, Rasgef1c, Rasgrp3, Rbpjl, Rcan3, Relt, Rflna, Rfx7, RGD1562811, Rgs6, Rhog, Rhou, Rilp, Rnf19b, Rnf224, Rnpepl1, Ro60, Rph3al, Rspo2, Rxrg, Samt4, Scd4, Scgb1a1, Scgb1b30, Scgb1c1, Sec14l5, Selenbp1, Sema4d, Sema7a, Septin4, Septin8, Serinc5, Sgk3, Siglece, Slc12a2, Slc12a7, Slc1a7, Slc22a23, Slc24a4, Slc25a13, Slc28a1, Slc35f1, Slc39a3, Slc45a4, Slc47a2, Slc4a11, Slc6a9, Slc9a3, Slco3a1, Slitrk6, Smim5, Snx33, Sox2, Sp4, Spaca3, Spata31d1, Spmip9, Spock1, Sptbn1, Srd5a1, Ssc4d, LOC134484260, St18, St6galnac3, St8sia4, Stab2, Stmn1, Sult5a1, Sytl5, Tac1, Taf11l1, Tanc1, Tas2r109, Tatdn1-ps1, Tdpoz2l6, Tdrd3, Tekt3, Tert, Tet1, Tex19.2, Tfap4, Tfpi, Tgfbi, Th, Tk1, Tlcd5, Tm7sf2, Slc38a12, Tmem117, Tmem200c, Tmem98, Tmf1, Tnfsf13, Tp53i11, Tp53inp2, Tpcn1, Tprn, Trappc3l, Trim59, Tshz1, Ttll5, Ucp3, Uhmk1, Unc5b, Ush1g, USP17L5, Utp18, Vom1r55, Vom1r77, Vom2r31, Wdr25, Wdr27 (PMID 27523638)
- Wrn, Wwp1, Xirp1, Xylb, Zar1l, Zdhhc1, Zdhhc24, Zfp93 (PMID 27523638)
- Bdnf, Chrna7, Eomes, Neurod1 (PMID 25704630)

The compound affects the expression of mRNA:
- Aadacl4fm3, Aadat, Actb-ps6, Actc1, Adad2, Adam7, Agtr1b, Amer1, Armc12, Atp5hl1, Atp5mc1l2, Bpifc, Brwd3, Btf3-ps8, Ccl9, Cct6a, Cd300a, Cd8b, Chst14, Col20a1, Cox6c-ps1, Cox7c, Ctla4, Dhx16, Dlx3, Dyrk2, Entpd7, Erbb2, Ergic2, Etv3, Fanci, Gabrq, Gapdhl9, Glra1, Glyatl3, Gnal, Gnat1, H2bc1, H3c1, Haus6, Hivep1, Hlcs, Hnrnpa3, Hrh4, Hspa8-ps17, Hspd1l2, Il2rg, Kdm4c, Klf7, Klk5l1, Krtap11-1, Lix1l, Lrrc36, Mob4, Mon1b, Ncr2, Ndufc2, Nfyb, Ngf, Nkr-p1c, Nsmce2, Or12j4, Or13a27e, Or52x1, Or52z1, Or5aq1d, Or6al1, Or8c11, Or9i1b, Osgin2, Pbp2, Pex26, Pik3r5, Plaat5, Pou2f3, Ppp1r14bl, Prb1, Prdm11, Psmc6-ps2, Ptgir, Ren, Rgcc, Rpl10l, Rpl23al4, Rpl36al-ps5, Rpl36l1, Rpl37a, Rps11-ps1, Rps26, S100a5, Scn5a, Scn9a, Sds, Setd1b, Slc12a1, Slc13a2, Slc31a1, Snrnp48, Sox17, Spopfm2l2, Stfa2l1, Strc, Supt16h, Susd6, Taar8c, Tbca, Tbx10, Tbx3, Tff1, Tmem43, Tmem63a, Tnfrsf1b, Tnfsf8, Tnnt3, Tspan18, Uap1, Uba52l1, Ubr3, Ugt1a9, Vom1r78, Washc4, Xpnpep3, Yap1, Zfp280b (PMID 27523638)
- Ang, C5h1orf210, Cbln1, Ccnd2, Clcnkb, Cldn23, Col2a1, Dcx, Elovl7, Enpp6, Etfbkmt, Fstl1, Gli1, Htr2c, Id3, Jpt2, Kcnj16, Kcnk12, Kcnmb2, Ltbp3, Myh1, Mylk, Nnat, Nr0b2, Pde4d, Plekha8, Ppp1r1b, Rerg, RT1-T18, Sema4b, Slc25a13, Triobp, Troap (PMID 26577399)

The compound results in increased expression of protein:
- Aif1, Ccl2, Cd68, Gfap, Pcna (PMID 27523638)
- Cntn1, Jag1 (PMID 31168611)
- Kl (PMID 26577399)

The compound results in decreased expression of protein:
- Cnp, Gria1, Grin2a, Ptgs2 (PMID 26577399)
- Kl (PMID 27523638)

Interactions in context:
- the compound results in increased cleavage of and results in increased activity of NOTCH1 protein (PMID 31168611)

Effects on cell and tissue processes:
- the compound results in increased apoptotic process, in Dentate Gyrus (PMID 25704630)
- [the compound results in increased positive regulation of response to wounding] which results in increased astrocyte activation, in Corpus Callosum (PMID 27523638)
- the compound results in increased astrocyte activation involved in immune response, in Corpus Callosum, Astrocytes (PMID 31168611)
- the compound affects central nervous system myelination, in Corpus Callosum (PMID 31168611)
- the compound results in decreased central nervous system myelination, in Brain (PMID 27523638)
- the compound results in increased microglial cell activation involved in immune response, in Corpus Callosum, Microglia (PMID 31168611)
- the compound results in decreased neurogenesis, in Hippocampus, Dentate Gyrus (PMID 26057786)
- the compound results in increased Notch receptor processing, ligand-dependent, in Corpus Callosum (PMID 31168611)
- the compound results in decreased oligodendrocyte development, in White Matter (PMID 26577399)
- the compound results in decreased oligodendrocyte development, in Cerebral Cortex (PMID 26577399)
- the compound results in decreased oligodendrocyte development, in Corpus Callosum (PMID 27523638)
- the compound results in increased positive regulation of apoptotic process, in Corpus Callosum (PMID 27523638)
- the compound results in increased positive regulation of microglial cell activation, in Corpus Callosum (PMID 27523638)
- the compound results in increased positive regulation of Notch signaling pathway, in Corpus Callosum (PMID 31168611)
- the compound results in increased positive regulation of response to wounding, in Corpus Callosum (PMID 27523638)
- the compound results in decreased positive regulation of synaptic transmission, glutamatergic, in Dentate Gyrus (PMID 26577399)
- the compound results in increased vacuole organization, in Cerebellum (PMID 25704630)

Compound: Cuprizone (MeSH D003471)
